Organism: Pseudomonas aeruginosa PAO1
Source: PAMDB

## Proteins
Cytosine deaminase (codA, PA0437); Uracil phosphoribosyltransferase (upp, PA4646); transcriptional regulator PyrR uracil phosphoribosyltransferase PyrR (pyrR, PA0403)

## Metabolites
UMP; diphosphate; 5-phospho-alpha-D-ribose+1-diphosphate; cytosine; H2O; H+; ammonium; uracil

Pathway: pyrimidine nucleobases salvage II (PWY-7194)